Left side:
- (R,R)-3-(9Z-octadecenoyl)-sn-glycero-1-phospho-(3'-(9Z-octadecenoyl)-1'-sn-glycerol) [(R,R)-(1-oleoylglycero-3-phospho)-(1'-oleoyl-3'-glycerol)(1−)]: CHEBI:747832; formula C42H78O10P, charge -1
- H2O [water]: CHEBI:15377; formula H2O, charge 0; SMILES O
Right side:
- (R,R)-3-(9Z-octadecenoyl)-sn-glycero-1-phospho-(1'-sn-glycerol) [(R,R)-1-oleoylglycero-3-phospho-3'-glycerol(1−)]: CHEBI:747833; formula C24H46O9P, charge -1
- (9Z)-octadecenoate [oleate]: CHEBI:30823; formula C18H33O2, charge -1; SMILES CCCCCCCC/C=C\CCCCCCCC(=O)[O-]
- H(+) [hydron]: CHEBI:15378; formula H, charge 1; SMILES [H+]
Status: approved, chemically balanced.

Literature: PMID:40335701

These participants make up RHEA:87847: (R,R)-3-(9Z-octadecenoyl)-sn-glycero-1-phospho-(3'-(9Z-octadecenoyl)-1'-sn-glycerol) + H2O = (R,R)-3-(9Z-octadecenoyl)-sn-glycero-1-phospho-(1'-sn-glycerol) + (9Z)-octadecenoate + H(+)
